EC 2.1.1.96: thioether S-methyltransferase (BRENDA)
Reaction: S-adenosyl-L-methionine + Dimethyl sulfide = S-adenosyl-L-homocysteine + Trimethylsulfonium
Class: Transferases > Transferring one-carbon groups > Methyltransferases
Synonyms: S-adenosyl-L-methionine:thioether S-methyltransferase, Temt, thioether methyltransferase
KEGG pathways: Selenocompound metabolism

Protein in Mus musculus: studied in [Mozier 1988, Warner 1996, Liu 2009]; Inmt (P40936) [Warner 1995]; male C57BL/6J and BALB/cByJ mice, mice infected with influenza virus for experiments, enzyme mRNA levels in influenza infected mice are different from healthy mice [Ding 2006]
Natural substrates and products in Mus musculus: strain- and infection-related alterations in sleep may be influenced by Temt expression and perhaps by subsequent effects on prostaglandin metabolism, mice treated with the Temt-inhibitor sinefungin develop enhanced sleep [Ding 2006]; S-adenosyl-L-methionine + selenium -> S-adenosyl-L-homocysteine + ? [Ding 2006]; S-adenosyl-L-methionine + sulfur -> S-adenosyl-L-homocysteine + ? [Ding 2006]; S-adenosyl-L-methionine + tellurium -> S-adenosyl-L-homocysteine + ? [Ding 2006]
Substrates and products in Mus musculus: S-adenosyl-L-methionine + 1,4-dithiane -> S-adenosyl-L-homocysteine + methyl-1,4-dithiane [Mozier 1988]; S-adenosyl-L-methionine + 2-methylthioethanol -> S-adenosyl-L-homocysteine + 2,2-dimethylthioethanol [Mozier 1988]; S-adenosyl-L-methionine + 2-methylthioethylamine -> S-adenosyl-L-homocysteine + 2,2-dimethylthioethylamine [Mozier 1988]; S-adenosyl-L-methionine + 3-methylthiopropionaldehyde -> S-adenosyl-L-homocysteine + 3,3-dimethylthiopropionaldehyde [Mozier 1988]; S-adenosyl-L-methionine + benzyl methyl sulfide -> S-adenosyl-L-homocysteine + benzyl dimethyl sulfonium [Mozier 1988]; S-adenosyl-L-methionine + diethyl sulfide -> S-adenosyl-L-homocysteine + diethylmethylsulfonium [Mozier 1988]; S-adenosyl-L-methionine + dimethyl selenide -> S-adenosyl-L-homocysteine + trimethylselenonium [Mozier 1988]; S-adenosyl-L-methionine + dimethyl sulfide -> S-adenosyl-L-homocysteine + trimethylsulfonium [Mozier 1988]; S-adenosyl-L-methionine + dimethyl telluride -> S-adenosyl-L-homocysteine + trimethyltelluronium [Mozier 1988]; S-adenosyl-L-methionine + ethyl vinyl sulfide -> S-adenosyl-L-homocysteine + methyl ethyl vinyl sulfonium [Mozier 1988]; S-adenosyl-L-methionine + methyl n-propyl sulfide -> S-adenosyl-L-homocysteine + dimethyl n-propyl sulfonium [Mozier 1988]; S-adenosyl-L-methionine + pentamethylene sulfide -> S-adenosyl-L-homocysteine + pentamethylenemethylsulfonium [Mozier 1988]; S-adenosyl-L-methionine + tetrahydrothiophene -> S-adenosyl-L-homocysteine + methyltetrahydrothiophene [Mozier 1988]; S-adenosyl-L-methionine + thiomorpholine -> S-adenosyl-L-homocysteine + methylthiomorpholine [Mozier 1988]; S-adenosyl-L-methionine + ethyl vinyl sulfide -> S-adenosyl-L-homocysteine + methyl ethyl vinyl sulfonium (suicide substrate leading to inactivation) [Warner 1996]
Inhibitors (-) in Mus musculus: S-adenosyl-L-homocysteine (0.04 mM, 50% inhibition) [Mozier 1988]; sinefungin (0.025 mM, 50% inhibition) [Mozier 1988]; ethyl vinyl sulfide (suicide substrate, inactivation rate constant: 0.05/min, dimethyl sulfide protects) [Warner 1996]; methyl ethyl vinyl sulfonium (product of ethyl vinyl sulfide methylation inactivates) [Warner 1996]; sinefungin [Ding 2006]
Ki in Mus musculus: 0.275 mM for ethyl vinyl sulfide (suicide substrate) [Warner 1996]
KM in Mus musculus: 0.0004 mM for dimethyl selenide [Mozier 1988]; 0.001 mM for S-adenosylmethionine [Mozier 1988]; 0.001 mM for Dimethyl sulfide [Mozier 1988]
Expression in Mus musculus: up-regulated (upon exposure of pregnant mice to sodium arsenate in drinking water and subsequent injection of offspring on postpartum days 1-5 with diethylstilbestrol, transcripts for homocysteine cycling genes betaine-homocysteine methyltransferase and thioether S-methyltransferase and developmental marker genes alpha-fetoprotein, insulin-like growth factor 2 and IGF binding protein-1 are higher than with either treatment alone) [Liu 2009]
Localisation in Mus musculus: cytosol [Mozier 1988]
Source tissue in Mus musculus: liver [Mozier 1988]; lung [Mozier 1988]; basal forebrain [Ding 2006]; brain [Ding 2006]; hypothalamus [Ding 2006]
Subunits in Mus musculus: monomer (1 * 28000, SDS-PAGE) [Mozier 1988]; monomer (1 * 29460, deduced from nucleotide sequence) [Warner 1995]
Molecular weight in Mus musculus: 28000 Da (gel filtration) [Mozier 1988]; 29460 Da (1 * 29460, deduced from nucleotide sequence) [Warner 1995]
pH optimum in Mus musculus: 6.3 (sharp drop in activity below) [Mozier 1988]
Cloning in Mus musculus: cloning of cDNA [Warner 1995]
Purification in Mus musculus: DEAE, gel filtration, chromatofocusing [Mozier 1988]
Application in Mus musculus: medicine (exposure of the mouse to arsenic during a critical period of fetal development may potentially alter adrenal genetic programming, leading to endocrine disruption and potentially enhancing tumor formation together with diethylstilbestrol at other sites much later in life) [Liu 2009]
Names used in Mus musculus: Temt [Ding 2006]

References:
[Mozier 1988] Mozier, N.M.; McConnel, K.P.; Hoffman, J.L. S-Adenosyl-L-methionine:thioether S-methyltransferase, a new enzyme in sulfur and selenium metabolism (1988), J. Biol. Chem., 263, 4527-4531.
[Warner 1995] Warner, D.R.; Mozier, N.M.; Pearson, J.D.; Hoffman, J.L. Cloning and base sequence analysis of a cDNA encoding mouse lung thioether S-methyltransferase (1995), Biochim. Biophys. Acta, 1246, 160-166.
[Warner 1996] Warner, D.R.; Hoffman, J.L. Suicide inactivation of thioether S-methyltransferase by ethyl vinyl sulfide (1996), Biochemistry, 35, 4480-4484.
[Ding 2006] Ding, M.; Toth, L.A. mRNA expression in mouse hypothalamus and basal forebrain during influenza infection: a novel model for sleep regulation (2006), Physiol. Genomics, 24, 225-234.
[Liu 2009] Liu, J.; Yu, L.; Coppin, J.F.; Tokar, E.J.; Diwan, B.A.; Waalkes, M.P. Fetal arsenic exposure appears to facilitate endocrine disruption by postnatal diethylstilbestrol in neonatal mouse adrenal (2009), Chem. Biol. Interact., 182, 253-258.